Left side:
- octanoate: CHEBI:25646; formula C8H15O2, charge -1; SMILES CCCCCCCC(=O)[O-]
- ATP [ATP(4−)]: CHEBI:30616; formula C10H12N5O13P3, charge -4; SMILES Nc1ncnc2c1ncn2[C@@H]1O[C@H](COP(=O)([O-])OP(=O)([O-])OP(=O)([O-])[O-])[C@@H](O)[C@H]1O
- H(+) [hydron]: CHEBI:15378; formula H, charge 1; SMILES [H+]
Right side:
- octanoyl-AMP [octanoyl-AMP(1−)]: CHEBI:156260; formula C18H27N5O8P, charge -1; SMILES CCCCCCCC(=O)OP(=O)([O-])OC[C@H]1O[C@@H](n2cnc3c(N)ncnc32)[C@H](O)[C@@H]1O
- diphosphate [diphosphate(3−)]: CHEBI:33019; formula HO7P2, charge -3; SMILES O=P([O-])([O-])OP(=O)([O-])O
Reaction SMILES (left to right): CCCCCCCC(=O)[O-].NC1=NC=NC2=C1N=CN2[C@@H]1O[C@H](COP(=O)([O-])OP(=O)([O-])OP(=O)([O-])[O-])[C@@H](O)[C@H]1O.[H+]>>CCCCCCCC(=O)OP(=O)([O-])OC[C@H]1O[C@@H](N2C=NC3=C2N=CN=C3N)[C@H](O)[C@@H]1O.O=P([O-])([O-])OP(=O)([O-])O
Status: approved, chemically balanced.

Enzymes curated in Swiss-Prot (2 proteins, 2 organisms):
- Mycobacterium tuberculosis (strain ATCC 25618 / H37Rv): fadD10, Medium/long-chain-fatty-acid--[acyl-carrier-protein] ligase FadD10 (P9WQ55; physiological direction left-to-right; curator inference; PMID:22451903)
- Streptomyces coeruleorubidus: scoC, Fatty acid--[acyl-carrier-protein] ligase ScoC (P0DX14; physiological direction left-to-right; curator inference; PMID:28634299)

Literature: PMID:22451903

These participants make up RHEA:64996: octanoate + ATP + H(+) = octanoyl-AMP + diphosphate
Comment: RHEA:64996 part of RHEA:28022
Specific form of: a medium-chain fatty acid + ATP + H(+) = a medium-chain fatty acyl-AMP + diphosphate (RHEA:56920)
